Rnf2: innate immunity interactions
Curated in InnateDB. Organism: Mus musculus.

- Eed physically associates with Rnf2 (physical association). coimmunoprecipitation, stem cell, embryo, PMID 24457600
- Rnf2 physically associates with Phc2 (physical association). anti bait coimmunoprecipitation, embryo, PMID 16024804